Sample gene regulatory network
CMRF: analyzing differential gene regulation in two group perturbation experiments. Nirmalya Bandyopadhyay, et al. BMC Genomics. 2012;13(Suppl 2):S2-S2. PMC3394417, Figure 1

A sample gene regulatory network. Illustration of the impact of a hypothetical external perturbation on a small portion of the Pancreatic Cancer pathway. The pathway is taken from the KEGG database. The solid rectangles denote the genes affected directly by perturbation, the dashed rectangles indicate genes secondarily affected through the networks. The dotted rectangles denote the genes without any change in expression. → implies activation and ⊣ implies inhibition. In this figure, genes K-Ras, Raf and Cob42Roc are primarily affected and MEK, Ral and RalGDS are secondarily affected through interactions.

Candidate Homo sapiens genes, from OCR of the figure and alias matching: RALGDS, RALBP1, PLD1
